New insights into extracellular vesicles in metastatic cancer: From mechanisms to diagnostics and targeted therapies
New insights into extracellular vesicles in metastatic cancer: From mechanisms to diagnostics and targeted therapies. Yaoqi Gui, et al. Mol Ther. 2025 Oct 01;33(10). PMC12848138, F1

Schematic diagram of biogenesis and contents of small extracellular vesiclesThe cargos encapsulated into early-sorting endosomes that later mature into late-sorting endosomes are carried to MVBs and released to extracellular space through fusion with the plasma membrane. Beyond the canonical endosome-MVB pathway, in cases of aberrant lysosomal autophagy, particularly when mediated by ROS accumulation, autophagosomes fail to undergo normal fusion with lysosomes for degradation. Instead, these autophagosomes are compelled to fuse with MVBs and are subsequently released into the extracellular space in the form of exosomes. Based on their size variations, exosomes can be further classified into three distinct categories of nanovesicles: Exo-L, Exo-S, and Exomere. Common membrane molecules are anchored on exosomes, such as integrin, ceramide, proteoglycan, and cholesterol, as well as tetraspanin family. Exosomes carry various goods from cytoplasm and nucleus, including proteins, noncoding RNAs, and DNAs that contribute to tumor progression at different stages. MVBs, multivesicular bodies; ROS, reactive oxygen species
